Pathway: L-tryptophan biosynthesis
Organism: Burkholderia ambifaria (strain MC40-6)

Class: Amino-acid biosynthesis

Sub-pathway: L-tryptophan from chorismate
Step 2 of 5: Anthranilate phosphoribosyltransferase, gene trpD (BamMC406_0461), UniProt B1YSF6, EC 2.4.2.18
  N-(5-phospho-beta-D-ribosyl)anthranilate + diphosphate = 5-phospho-alpha-D-ribose 1-diphosphate + anthranilate [RHEA:11768]
  Cofactors: Mg(2+)
  Evidence for the pathway: by sequence model
Step 4 of 5: Indole-3-glycerol phosphate synthase, gene trpC (BamMC406_0460), UniProt B1YSF5, EC 4.1.1.48
  1-(2-carboxyphenylamino)-1-deoxy-D-ribulose 5-phosphate + H(+) = (1S,2R)-1-C-(indol-3-yl)glycerol 3-phosphate + CO2 + H2O [RHEA:23476]
  Evidence for the pathway: by sequence model
Step 5 of 5: Tryptophan synthase alpha chain, gene trpA (BamMC406_3855), UniProt B1Z1P1, EC 4.2.1.20
  (1S,2R)-1-C-(indol-3-yl)glycerol 3-phosphate + L-serine = D-glyceraldehyde 3-phosphate + L-tryptophan + H2O [RHEA:10532]
  Function: The alpha subunit is responsible for the aldol cleavage of indoleglycerol phosphate to indole and glyceraldehyde 3-phosphate.
  Evidence for the pathway: by sequence model
